L-779,976
Type: synthetic organic

Targets:
- SST2 receptor [Sstr2] (agonist; pEC50 10.1; rat; PMID 15855408)
- SST2 receptor [SSTR2] (agonist, full agonist, selective; pKi 10.3; human; PMID 9784130)
- SST2 receptor [Sstr2] (agonist, partial agonist; pEC50 9.2; rat; PMID 15855408)